# Superoxide dismutase [Cu-Zn] (gene ECSOD, UniProt A3KLR9, BMDBP00589)

Organism: Bos taurus
Type: enzyme
General function: Inorganic ion transport and metabolism
Specific function: Destroys radicals which are normally produced within the cells and which are toxic to biological systems.

## Associated metabolites
Copper; Zinc; Superoxide